nostovalerolactone, 9-dehydronostovalerolactone biosynthetic gene cluster from Nostoc punctiforme PCC 73102 (MIBiG BGC0002711)

Organism: Nostoc punctiforme PCC 73102 (NCBI taxon 63737)
Biosynthetic class: PKS
Locus: CP001037.1, positions 2506165-2515566
Annotation: completeness unknown, quality questionable.

Compounds
- nostovalerolactone: C20H26O7, 378.1679 Da; SMILES C=C1OC(=O)C2(O)OC(C/C=C/C=C/CCCC)C(C)(O)CC(=O)C2=C1O; structure evidence: Mass spectrometry [doi:10.1002/anie.202204545]; database ids npatlas:NPA033428
- 9-dehydronostovalerolactone: C20H24O6, 360.1573 Da; SMILES C=C1OC(=O)C2(O)OC(C/C=C/C=C/CCCC)C(C)=CC(=O)C2=C1O; structure evidence: Mass spectrometry [doi:10.1002/anie.202204545]; database ids npatlas:NPA036267

Genes, in cluster order
- Npun_R2065 (ACC80685.1; 386 aa, - strand): 3-Oxoacyl-(acyl-carrier-protein (ACP)) synthase III. predicted role: biosynthetic, additional; domains fabH; EC 2.3.1.41
- Npun_R2066 (ACC80686.1; 586 aa, - strand): thiamine pyrophosphate enzyme domain protein TPP-binding. predicted role: biosynthetic, additional; domains TPP_enzyme_N, TPP_enzyme_C; EC 2.2.1.6
- Npun_R2067 (ACC80687.1; 513 aa, - strand): AMP-dependent synthetase and ligase. predicted role: biosynthetic, additional; domain order AMP-binding; EC 6.2.1.26
- Npun_R2068 (ACC80688.1; 569 aa, - strand): phenylalanine/histidine ammonia-lyase. EC 4.3.1.3
- Npun_R2069 (ACC80689.1; 333 aa, - strand): 3-oxoacyl-(acyl-carrier-protein) synthase III. predicted role: biosynthetic, additional; domains fabH; EC 2.3.1.41
- Npun_R2070 (ACC80690.1; 422 aa, - strand): beta-ketoacyl synthase. predicted role: biosynthetic, additional; domain order PKS_KS(Iterative-KS); EC 2.3.1.41
- Npun_R2071 (ACC80691.1; 81 aa, - strand): acyl carrier protein. predicted role: biosynthetic, additional; domain order PP-binding

References: PMID 35403785, doi:10.1002/anie.202204545